Heme O biosynthesis in Mycobacterium avium (strain 104)

Class: Porphyrin-containing compound metabolism

Sub-pathway: heme O from protoheme
Step 1 of 1: Protoheme IX farnesyltransferase, gene ctaB (MAV_3326), UniProt A0QHX0, EC 2.5.1.141
  heme b + (2E,6E)-farnesyl diphosphate + H2O = Fe(II)-heme o + diphosphate [RHEA:28070]
  Location: Cell membrane; Multi-pass membrane protein
  Function: Converts heme B (protoheme IX) to heme O by substitution of the vinyl group on carbon 2 of heme B porphyrin ring with a hydroxyethyl farnesyl side group.
  Evidence for the pathway: by sequence model
